MNXR106510: acyl-CoA:electron-transfer flavoprotein 2,3-oxidoreductase

Reaction: Reduced electron-transferring flavoprotein (MNXM162270) + 2,3-Dehydroacyl-CoA (MNXM741124) = Electron-transferring flavoprotein (MNXM2228) + Acyl-CoA (MNXM729259)
Not balanced or not checked.
EC numbers: 1.3.8.7 (medium-chain acyl-CoA dehydrogenase); 1.3.8.8 (long-chain-acyl-CoA dehydrogenase)

The same reaction in each source database:
- KEGG R00392 (acyl-CoA:electron-transfer flavoprotein 2,3-oxidoreductase): Acyl-CoA + Electron-transferring flavoprotein <=> 2,3-Dehydroacyl-CoA + Reduced electron-transferring flavoprotein
